Possible Homo sapiens genes, matched automatically to the figure's text: CD4, IL1A, IL1B, SLC2A1, HIF1A, TNF, PDCD1, RPL17, MTOR, PPARA, PPARD, PPARG

Caption: Infection-driven immunometabolic reprogramming of macrophages and T cells in sepsis. Infection-triggered acute inflammatory immune responses can drive the differentiation of undifferentiated monocytes/macrophages towards classically activated M1 macrophages, a process accompanied by up-regulation of GLUT1 and a metabolic shift from OXPHOS to glycolysis. In addition, HIF-1α induced during LPS stimulation of macrophages promotes increased release of IL-1β, thereby exacerbating the inflammatory response in sepsis. By contrast, M2 macrophages, characterized by lower glycolytic activity, can suppress expression of TNF-α and contribute to immunosuppressive programs. Upon activation, CD4+ T cells undergo a metabolic transition from OXPHOS to aerobic glycolysis and participate in antimicrobial immunity by promoting cytokine expression. In Tregs, elevated lactate enhances expression of PD-1, further aggravating immunosuppression. Moreover, during sepsis the mechanistic target of mTOR signaling pathway can drive activated Tregs towards a more suppressive state, whereas PPARs potentiate Treg suppressive function by promoting FAO; together, these mechanisms contribute to adverse outcomes in sepsis. GLUT1, glucose transporter 1; OXPHOS, oxidative phosphorylation; HIF-1α, hypoxia-inducible factor-1α; LPS, lipopolysaccharide; IL-1β, interleukin-1β; TNF-α, tumor necrosis factor-α; Tregs, regulatory T cells; PD-1, programmed cell death protein 1; mTOR, mechanistic target of rapamycin; PPARs, peroxisome proliferator-activated receptors; FAO, fatty acid oxidation
Paper: Immunometabolic reprogramming in sepsis: mechanisms, clinical endotypes, and therapeutic opportunities. Chibo Liu, et al. Front Immunol. 2026 Mar 30;17(NA). PMC13070790, F4
Pathway figure: Infection-driven immunometabolic reprogramming of macrophages and T cells in sepsis
